GABARAP: innate immunity interactions
Curated in InnateDB. Organism: Homo sapiens.

ARG1 physically associates with GABARAP (physical association). anti tag coimmunoprecipitation, epithelial cell, embryonic kidney cell line, PMID 20562859
NUP62 (P62) physically associates with GABARAP (physical association). coimmunoprecipitation, epithelial cell, uterine cervix, PMID 17580304